Ortholog: chloroplast 4.5S ribosomal RNA
KEGG ortholog K01984
Symbol: rrn4.5

[Pathways]
  Ribosome (map03010)

[Functional classification]
  KEGG Orthology (KO) > Brite Hierarchies > Protein families: genetic information processing > Ribosome
  KEGG Orthology (KO) > Brite Hierarchies > RNA family > Non-coding RNAs
  Ribosome > Ribosomal RNAs > Plastid rRNA
  Non-coding RNAs > Ribosomal RNA > Plastid rRNA

[Genes in model organisms]
  Arabidopsis thaliana (thale cress): ArthCr090, rrn4.5S
  Oryza sativa japonica (Japanese rice): OrsajCr115, OrsajCr118

[References]
  Takaiwa F and Sugiura M. The nucleotide sequence of 4.5S ribosomal RNA from tobacco chloroplasts. Nucleic Acids Res 8:4125-9 (1980) PMID:7433106
